A KEGG ortholog group

Functional classification
* KEGG Orthology (KO) > Brite Hierarchies > Protein families: genetic information processing > Transcription factors
* Transcription factors > Prokaryotic type > Helix-turn-helix > AraC family

Name of this ortholog: AraC family transcriptional regulator, glycine betaine-responsive activator
KEGG ortholog K21826
Symbol: gbdR

Genes in model organisms
* Pseudomonas aeruginosa PAO1: PA4184, gbdR

Cross-references
* COG: COG4977

References
* Hampel KJ et al. Characterization of the GbdR regulon in Pseudomonas aeruginosa. J Bacteriol 196:7-15 (2014) PMID:24097953
* Wargo MJ et al. Identification of two gene clusters and a transcriptional regulator required for Pseudomonas aeruginosa glycine betaine catabolism. J Bacteriol 190:2690-9 (2008) PMID:17951379
